MNXR178815: TRANS-RXNAVI-26433.ce.brachyexp.THREOSE_THREOSE

Reaction: D-threose [side 1] = D-threose [side 2]
Mass and charge balanced. Transport between compartments.
Compounds:
- D-threose (MNXM741633; chebi:28587), C4H8O4, charge 0, SMILES O=C[C@@H](O)[C@H](O)CO

The same reaction in each source database:
- ModelSEED rxn29491 (TRANS-RXNAVI-26433.ce.brachyexp.THREOSE_THREOSE): butane, 2,3,4-trihydroxy-, (R*,S*)- [outside] = butane, 2,3,4-trihydroxy-, (R*,S*)- [inside]
